MNXR180011: R05488_c

Reaction: FADH2 (MNXM1105762) + (S)-styrene oxide (MNXM2034) + NADP(+) (MNXM5) + H2O (WATER) = FAD (MNXM1364149) + 3 ADP (MNXM40333) + styrene (MNXM732935) + O2 (MNXM735438) + NADPH (MNXM738702)
Not balanced or not checked.
Compounds:
- FADH2 (MNXM1105762; chebi:58307), C27H33N9O15P2, charge -2, SMILES CC1=CC2=C(C=C1C)N(C[C@H](O)[C@H](O)[C@H](O)COP(=O)([O-])OP(=O)([O-])OC[C@H]1O[C@@H](N3C=NC4=C3N=CN=C4N)[C@H](O)[C@@H]1O)C1=C(N2)C(=O)NC(=O)N1
- (S)-styrene oxide (MNXM2034; chebi:51014), C8H8O, charge 0, SMILES C1=CC=C([C@H]2CO2)C=C1
- NADP(+) (MNXM5; chebi:58349), C21H25N7O17P3, charge -3, SMILES NC(=O)C1=CC=C[N+]([C@@H]2O[C@H](COP(=O)([O-])OP(=O)([O-])OC[C@H]3O[C@@H](N4C=NC5=C4N=CN=C5N)[C@H](OP(=O)([O-])[O-])[C@@H]3O)[C@@H](O)[C@H]2O)=C1
- H2O (WATER; mnx:WATER), H2O, charge 0, SMILES [H]O[H]
- FAD (MNXM1364149; chebi:57692), C27H33N9O15P2, charge 0, SMILES CC1=CC2=C(C=C1C)N(C[C@H](O)[C@H](O)[C@H](O)COP(=O)(O)OP(=O)(O)OC[C@H]1O[C@@H](N3C=NC4=C3N=CN=C4N)[C@H](O)[C@@H]1O)C1=NC(=O)NC(=O)C1=N2
- ADP (MNXM40333; chebi:456216), C10H12N5O10P2, charge -3, SMILES NC1=NC=NC2=C1N=CN2[C@@H]1O[C@H](COP(=O)([O-])OP(=O)([O-])[O-])[C@@H](O)[C@H]1O
- styrene (MNXM732935; chebi:27452), C8H8, charge 0, SMILES C=CC1=CC=CC=C1
- O2 (MNXM735438; chebi:15379), O2, charge 0, SMILES O=O
- NADPH (MNXM738702; chebi:57783), C21H26N7O17P3, charge -4, SMILES NC(=O)C1=CN([C@@H]2O[C@H](COP(=O)([O-])OP(=O)([O-])OC[C@H]3O[C@@H](N4C=NC5=C4N=CN=C5N)[C@H](OP(=O)([O-])[O-])[C@@H]3O)[C@@H](O)[C@H]2O)C=CC1
EC numbers: 1.14.13.-

The same reaction in each source database:
- ModelSEED rxn31705 (R05488_c): NADPH + O2 + 3 ADP + FAD + Styrene = H2O + NADP + FADH2 + Styrene oxide
